Relations of Homo sapiens CKS2 in Comparative Toxicogenomics Database, through Pathway Commons
This database curates links between chemicals and genes. Its gene-to-gene pairs are inferred by rule, often only because both genes are linked to the same chemical, so the cited papers may not show a direct effect.

CKS2 has its expression controlled by NAT10 [PMID 35877022].
CKS2 has its state changed by AQP7 [PMID 11972053, 32406909]; AQP9 [PMID 11972053, 19341753, 32406909]; AS3MT [PMID 28537708, 32406909]; CTSL [PMID 23968587, 32406909]; GSTO1 [PMID 16930657, 32406909]; PNP [PMID 12928150, 19248796, 32406909]; SLCO1B1 [PMID 16479312, 32406909].
CKS2 is affected by (-)-epigallocatechin 3-gallate [PMID 22079256]; 17beta-estradiol [PMID 19167446]; 2,3-dimethoxynaphthalene-1,4-dione [PMID 17547211, 19031421]; 2-methylcholine [PMID 21179406]; 2-palmitoylglycerol [PMID 37199045]; 5-fluorouracil [PMID 17374387, 19272435]; Arsenic [PMID 32525701]; Copper [PMID 30911355]; Dasatinib [PMID 20579391]; Delta(9)-tetrahydrocannabinol [PMID 18454173]; Enterolactone [PMID 19167446]; Lactic Acid [PMID 30851411]; Licochalcone B [PMID 33647349]; Manganese [PMID 17175027]; Mercury [PMID 17547211]; N(alpha)-methyl-L-tryptophan [PMID 31054353]; N-Nitrosopyrrolidine [PMID 32234424]; Nicotine [PMID 16949557]; Resveratrol [PMID 15767336, 19167446]; Selenium [PMID 19244175]; Zinc deficiency [PMID 18593933]; acrylamide [PMID 28959563, 32763439]; aflatoxin B1 [PMID 20106945]; all-trans-retinoic acid [PMID 21934132]; antimony(0) [PMID 17547211].
CKS2 is affected by antimycin A [PMID 33512557]; arsenite(3-) [PMID 32406909]; azoxystrobin [PMID 33512557]; benzo[a]pyrene [PMID 27901495]; benzo[a]pyrene diol epoxide I [PMID 20382639]; bicalutamide [PMID 15638997]; bis(2-chloroethyl) sulfide [PMID 25102026]; bisphenol A [PMID 29275510]; butan-1-ol [PMID 29432896]; calcitriol [PMID 21592394]; chelator [PMID 30911355]; chloropicrin [PMID 26352163, 28476498]; chlorpromazine [PMID 15924885]; cisplatin [PMID 21858171, 25270620, 27392435, 27594783]; cobalt dichloride [PMID 19376846]; copper(II) chloride [PMID 17211630]; copper(II) sulfate [PMID 19549813]; coumestrol [PMID 19167446]; crocidolite asbestos [PMID 25351596]; cyclosporin A [PMID 20106945, 25562108, 27989131]; cytarabine [PMID 17374387]; deguelin [PMID 33512557]; diazinon [PMID 22964155]; diethyl maleate [PMID 33545341]; diethylstilbestrol [PMID 15766595].
CKS2 is affected by dioxygen [PMID 26516004]; dipotassium bis[mu-tartrato(4-)]diantimonate(2-) trihydrate [PMID 17547211]; disodium selenite [PMID 18175754]; ethanol [PMID 29432896]; fenpyroximate [PMID 33512557]; fluvastatin [PMID 16996129]; hydroxyurea [PMID 17374387]; iron dichloride [PMID 35984750]; isobutanol [PMID 29432896]; ivermectin [PMID 32959892]; leflunomide [PMID 24136188, 28988120]; manganese(II) chloride [PMID 17175027]; nickel atom [PMID 19031421, 25583101]; nickel dichloride [PMID 17547211]; paracetamol [PMID 21420995]; perfluorononanoic acid [PMID 32588087]; phorbol 13-acetate 12-myristate [PMID 19031421]; picoxystrobin [PMID 33512557]; pinosylvin [PMID 23333577]; piroxicam [PMID 21858171]; potassium chromate [PMID 22079256]; pyrimidifen [PMID 33512557]; rotenone [PMID 33512557]; silicon dioxide [PMID 22431001, 25351596, 29341224]; sodium arsenite [PMID 25266719, 29301061].
CKS2 is affected by sulforaphane [PMID 31838189]; sunitinib [PMID 31533062]; tebufenpyrad [PMID 33512557]; testosterone [PMID 21592394]; testosterone enanthate [PMID 17440010]; tetrachloroethene [PMID 19031421]; thifluzamide [PMID 33512557]; troglitazone [PMID 19140230]; urethane [PMID 16289808, 28818685]; valproic acid [PMID 25979313, 29154799]; zoledronic acid [PMID 16996129].
CKS2 is in a complex with G3BP1.